Glycitin (cpd14914) in ModelSEED biochemistry

formula C22H22O10, charge 0, mass 446.0; SMILES COc1cc2c(=O)c(-c3ccc(O)cc3)coc2cc1O[C@@H]1O[C@H](CO)[C@@H](O)[C@H](O)[C@H]1O; InChIKey OZBAVEKZGSOMOJ-MIUGBVLSSA-N

Synonyms: Glycitein 7-O-glucoside; glycitein 7-O-glucoside

KEGG C16195; MetaCyc CPD-21625

Formed in:
- UDP-glucose + Glycitein <=> UDP + Glycitin (rxn07532, EC 2.4.1.170)
Consumed in:
- Malonyl-CoA + Glycitin <=> CoA + Malonylglycitin (rxn07533, EC 2.3.1.115)